CNKSR1
Type: protein
Organism: Homo sapiens
Identifier: Q969H4
Protein name: Connector enhancer of kinase suppressor of ras 1

Curated causal relations that act on it:
1. SRC (Proto-oncogene tyrosine-protein kinase Src) up-regulates the activity of CNKSR1 by phosphorylation at Tyr26 (LDDSLQDyPFEDWQL), Tyr665 (KEQNRELySEGLGAW), Tyr519 (PPREEDCySETEAED).
  Evidence (PMID 26319181): We identified Tyr 26 as a PDGF-induced and, additionally, Tyr 519 and Tyr 665 as SRC-induced tyrosine phosphorylation sites. Phosphomimetic mutants indicate that phosphorylation of Tyr 519 recruits CNK1 to the nucleus and additional phosphorylation of Tyr 26 enables CNK1 to promote SRE-dependent gene expression.